Dikicioglu2018 - Genome-scale metabolic model of Saccharomyces cerevisiae including comprehensive iron metabolism network (BioModels MODEL1709260000): Folate biosynthesis
Organism: Saccharomyces cerevisiae S288C
12 reactions and 9 genes.
The model assigns no subsystems; reactions are grouped by the KEGG pathway of their KEGG reaction, so a group may be only a fragment of its pathway.

reaction | equation | compartment | EC | gene rule | PMID
r_0066: 4-amino-4-deoxychorismate synthase | chorismate + L-glutamine → 4-amino-4-deoxychorismate + L-glutamate | cytoplasm | - | ABZ1 [YNR033W] | -
r_0067: 4-aminobenzoate synthase | 4-amino-4-deoxychorismate → 4-aminobenzoate + H+ + pyruvate | cytoplasm | - | ABZ2 [YMR289W] | -
r_0346: dihydrofolate synthase | 7,8-dihydropteroate + ATP + L-glutamate → ADP + dihydrofolic acid + H+ + phosphate | cytoplasm | - | FOL3 [YMR113W] | 11731153
r_0344: dihydrofolate reductase | dihydrofolic acid + H+ + NADPH → NADP(+) + THF | cytoplasm | - | DFR1 [YOR236W] | -
r_1031: tetrahydrofolate:L-glutamate gamma-ligase (ADP-forming) | ATP + L-glutamate + THF ⇌ 5,6,7,8-tetrahydrofolyl-L-glutamic acid + ADP + H+ + phosphate | cytoplasm | - | RMA1 [YKL132C] or MET7 [YOR241W] | 10799479, 21190580
r_0188: alkaline phosphatase (dihydroneopterin) | 7,8-dihydroneopterin 3'-triphosphate + 3 H2O → 7,8-dihydroneopterin + 2 H+ + 3 phosphate | cytoplasm | - | PHO8 [YDR481C] | -
r_0345: dihydrofolate reductase | dihydrofolic acid + H+ + NADPH → NADP(+) + THF | mitochondrion | - | DFR1 [YOR236W] | -
r_0347: dihydroneopterin aldolase | 7,8-dihydroneopterin → 2-amino-6-(hydroxymethyl)-7,8-dihydropteridin-4-ol + glycolaldehyde | mitochondrion | - | FOL1 [YNL256W] | -
r_0017: 2-amino-4-hydroxy-6-hydroxymethyldihydropteridine diphosphokinase | 2-amino-6-(hydroxymethyl)-7,8-dihydropteridin-4-ol + ATP → (2-amino-4-hydroxy-7,8-dihydropteridin-6-yl)methyl trihydrogen diphosphate + AMP + H+ | mitochondrion | - | FOL1 [YNL256W] | -
r_0351: dihydropteroate synthase | (2-amino-4-hydroxy-7,8-dihydropteridin-6-yl)methyl trihydrogen diphosphate + 4-aminobenzoate → 7,8-dihydropteroate + diphosphate | mitochondrion | - | FOL1 [YNL256W] | -
r_0350: dihydropteroate synthase | 2-amino-6-(hydroxymethyl)-7,8-dihydropteridin-4-ol + 4-aminobenzoate → 7,8-dihydropteroate + H2O | mitochondrion | - | FOL1 [YNL256W] | -
r_0348: dihydroneopterin monophosphate dephosphorylase | 7,8-dihydroneopterin 3'-phosphate + H2O → 7,8-dihydroneopterin + phosphate | cytoplasm | - | GET3 [YDL100C] | -